MYO1E: pathway-derived functional interactions
Reactome functional interaction network. Organism: Homo sapiens.

MYO1E is acted on by [expression control] SRF.